LYN
Type: protein
Organism: Homo sapiens
Identifier: P07948
Protein name: Tyrosine-protein kinase Lyn

Curated causal relations that act on it:
- CD19 (B-lymphocyte antigen CD19) up-regulates the activity of LYN by binding.
  Evidence (PMID 25673924; Mus musculus, B-lymphocyte): CD19 has an extracellular region containing two C2-type Ig-like domains and a cytoplasmic region of ~240 amino acids with 9 conserved tyrosine residues24. Lyn, a Src-family protein tyrosine kinase member, is the dominant kinase that phosphorylates CD19 upon stimulation. Once tyrosyl-phosphorylated, CD19 serves as a membrane-bound adaptor protein for Src homology 2-containing signaling molecules such as Lyn, Vav, and phosphatidylinositol 3-kinase, which further mediate downstream activation cascades.
- CSNK1G1 (Casein kinase I isoform gamma-1) stabilizes LYN by phosphorylation at Ser13 (SKGKDSLsDDGVDLK).
  Evidence (PMID 33004926; Homo sapiens, HEK-293 cell): Although there have been more than 40 reports of mass spectrometric studies on phosphorylation at Lyn-S13, the kinase responsible remained unclear. We succeeded in identifying casein kinase 1γ (CK1γ) as the kinase responsible for phosphorylation of Lyn-S13. In HEK293 cells co-expressing Lyn and CK1γ, the phosphorylation level of Lyn-S13 increased significantly. we concluded that S-palmitoylated CK1γ encounters N-myristoylated Lyn and specifically phosphorylates the Ser-13 residue at the Golgi during intracellular protein traffic, as shown schematically in Fig. 8. Phosphorylated dual-lipid-modified Lyn and S-palmitoylated CK1γ are then transported from the Golgi to the plasma membrane.
- CSNK1G2 (Casein kinase I isoform gamma-2) stabilizes LYN by phosphorylation at Ser13 (SKGKDSLsDDGVDLK).
  Evidence (PMID 33004926; Homo sapiens, HEK-293 cell): Although there have been more than 40 reports of mass spectrometric studies on phosphorylation at Lyn-S13, the kinase responsible remained unclear. We succeeded in identifying casein kinase 1γ (CK1γ) as the kinase responsible for phosphorylation of Lyn-S13. In HEK293 cells co-expressing Lyn and CK1γ, the phosphorylation level of Lyn-S13 increased significantly. we concluded that S-palmitoylated CK1γ encounters N-myristoylated Lyn and specifically phosphorylates the Ser-13 residue at the Golgi during intracellular protein traffic, as shown schematically in Fig. 8. Phosphorylated dual-lipid-modified Lyn and S-palmitoylated CK1γ are then transported from the Golgi to the plasma membrane.
- CSNK1G3 (Casein kinase I isoform gamma-3) stabilizes LYN by phosphorylation at Ser13 (SKGKDSLsDDGVDLK).
  Evidence (PMID 33004926; Homo sapiens, HEK-293 cell): Although there have been more than 40 reports of mass spectrometric studies on phosphorylation at Lyn-S13, the kinase responsible remained unclear. We succeeded in identifying casein kinase 1γ (CK1γ) as the kinase responsible for phosphorylation of Lyn-S13. In HEK293 cells co-expressing Lyn and CK1γ, the phosphorylation level of Lyn-S13 increased significantly. we concluded that S-palmitoylated CK1γ encounters N-myristoylated Lyn and specifically phosphorylates the Ser-13 residue at the Golgi during intracellular protein traffic, as shown schematically in Fig. 8. Phosphorylated dual-lipid-modified Lyn and S-palmitoylated CK1γ are then transported from the Golgi to the plasma membrane.
- EGFR (Epidermal growth factor receptor) up-regulates the activity of LYN by phosphorylation at Tyr32 (RNTERTIyVRDPTSN).
  Evidence (PMID 23764002; Homo sapiens): EGFR phosphorylates p56 Lyn at Y32. In the presence of EGFR, p56 Lyn -mediated MCM7 phosphorylation was significantly augmented, suggesting that EGFR signaling potentiates p56 Lyn kinase activity for MCM7 phosphorylation.
- LYN (Tyrosine-protein kinase Lyn) up-regulates the activity of LYN by phosphorylation at Tyr397 (RVIEDNEyTAREGAK).
  Evidence (PMID 8530369; in vitro): Lyn is a member of the Src family of protein-tyrosine kinases that can readily undergo autophosphorylation in vitro. The site of autophosphorylation is Tyr397. Autophosphorylation results in a 17-fold increase in protein-tyrosine kinase activity.
- Bafetinib (chemical) down-regulates LYN by chemical inhibition.
  Evidence (Other; Homo sapiens; Selleck)
- ponatinib (chemical) down-regulates the activity of LYN by chemical inhibition.
  Evidence (PMID 23539538; Homo sapiens, mast cell): Ponatinib was found to inhibit the kinase activity of KIT G560V and KIT D816V in the human mast cell leukemia cell line HMC-1. In addition, ponatinib was found to block Lyn- and STAT5 activity in neoplastic mast cells
- PTPN6 (Tyrosine-protein phosphatase non-receptor type 6) down-regulates the activity of LYN by dephosphorylation at Tyr397 (RVIEDNEyTAREGAK).
  Evidence (PMID 15537644; Rattus norvegicus): SHP-1 efficiently inhibits Lyn autophosphorylation and suppresses FcϵRI stimulation We found that PTPα and SHP-1 both dephosphorylate Lyn exclusively at Tyr-397
- PTPRA (Receptor-type tyrosine-protein phosphatase alpha) down-regulates the activity of LYN by dephosphorylation at Tyr397 (RVIEDNEyTAREGAK).
  Evidence (PMID 15537644; Rattus norvegicus): We found that PTPα and SHP-1 both dephosphorylate Lyn exclusively at Tyr-397 Lyn expressed in CHO cells has a substantially higher specific activity than Lyn in RBL cells because of high levels of phosphorylation at its active site Tyr-397 (Fig. 1). Enhanced Lyn kinase activity in the CHO cells leads to spontaneous phosphorylation of multiple cellular proteins, including FcϵRI
- PTPRC (Receptor-type tyrosine-protein phosphatase C) down-regulates the activity of LYN by dephosphorylation at Tyr508 (YTATEGQyQQQP), Tyr397 (RVIEDNEyTAREGAK).
  Evidence (PMID 10415030; Mus musculus, B-lymphocyte): CD45 negatively regulates lyn activity by dephosphorylating both positive and negative regulatory tyrosine residues in immature B cells.  Phosphoamino acid analysis confirmed that Lyn is tyrosine phosphorylated with little serine or threonine phosphorylation. In CD45-negative cells, two bands at 8.2 and 4.1 kDa were phosphorylated in the absence of B cell Ag receptor (BCR) ligation. The 8.2-kDa band corresponded to a fragment containing the positive regulatory site (Tyr397), as assessed by its size and its phosphorylation in an in vitro kinase assay. The 4.1-kDa band was phosphorylated by COOH-terminal Src kinase, suggesting that it contains the COOH-terminal negative regulatory site (Tyr508)
- PTPRO (Receptor-type tyrosine-protein phosphatase O) down-regulates the activity of LYN by dephosphorylation.
  Evidence (PMID 20564182; Homo sapiens): Both Lyn and ZAP70 were dephosphorylated by wild-type PTPROt, but not by its catalytic site mutant. Lyn kinase and ZAP70 are substrates of PTPROt in B-cells: Lyn inactivation by PTPROt sensitizes leukemia cells to VEGF-R inhibitor pazopanib.
- CSK (Tyrosine-protein kinase CSK) down-regulates LYN by phosphorylation at Tyr508 (YTATEGQyQQQP).
  Evidence (PMID 15626731; Homo sapiens, B-lymphocyte): Lyn tyr507 kinase, csk, is recruited by pag, which targets lipid rafts by palmitoylation.Thus, our data suggest that il-6 treatment induces the translocation of cd45 to lipid rafts sequentially, followed by the association of cd45 with lyn and pag;dephosphorylation of lyn tyr507 and pag tyr314;lyn activation;and csk release from lipid rafts
- MATK (Megakaryocyte-associated tyrosine-protein kinase) down-regulates the activity of LYN by phosphorylation at Tyr508 (YTATEGQyQQQP).
  Evidence (PMID 9171348; in vitro): In vitro phosphorylation assays showed that Chk suppressed Lyn activity by phosphorylating its C-terminal negative regulatory tyrosine.
- NEDD4 (E3 ubiquitin-protein ligase NEDD4) destabilizes LYN by polyubiquitination.
  Evidence (PMID 10683340; Homo sapiens, BJAB cell): These findings suggest that LMP2A recruits Nedd4-like ubiquitin-protein ligases and B-cell signal transduction molecules, resulting in the degradation of LMP2A and Lyn by a ubiquitin-dependent mechanism.